St8sia1 (MGI:MGI:106011)
Organism: Mus musculus
Type: Gene Ontology causal activity model

Annotated activities:
- St8sia1 acts causally upstream of or within positive regulation of cell population proliferation [PMID 15748692]
- St8sia1 acts causally upstream of or within cellular response to heat (occurs in lens) [PMID 18755693]